Candidate Homo sapiens genes, from OCR of the figure and alias matching: PTCH1, SMO, SHH, GLI2, GLI1, BMP4, SOX9

Caption: SHH pathway activity leading to phenotypical changes in esophageal epithelial cells. 1. In the esophageal epithelium, SHH is expressed in response to damage caused by acid reflux. 2. SHH is modified and exported out of the epithelium. 3. SHH binds to and inhibits PTCH1 4. Due to inhibition by SHH, PTCH1 inhibition of SMO is released and SMO is activated. 5. Activated SMO initiates a signaling cascade that leads to the activation of GLI2. 6. GLI2 translocate to the nucleus. 7. GLI2 activity in the nucleus ultimately leads to the transcription of SHH pathway targets, as well as intestinal phenotypes such as CDX1 and CDX2. 8. SHH begin the previously mentioned steps (3–7) in a neighboring fibroblast where SHH induces BMP4 translation. 9. BMP4 is exported out of the fibroblast and feeds back to the esophageal epithelial cell. 10. In response to fibroblast-created BMP4, SOX9 is expressed in the esophageal epithelial cell where it is sufficient to drive columnar differentiation of squamous epithelium and expression of intestinal markers.
Paper: Krüppel-like Factor 5 Promotes Sonic Hedgehog Signaling and Neoplasia in Barrett's Esophagus and Esophageal Adenocarcinoma. Christopher K. Ng, et al. Transl Oncol. 2019 Nov;12(11):1432-1441. PMC6700477, F1
Pathway figure: SHH pathway activity leading to phenotypical changes in esophageal epithelial cells
